GK2
Organism: Homo sapiens
Identifier: Q14410
Protein name: Glycerol kinase 2

Regulation collected from pathway and interaction resources:
- Signalling regulators without a cited paper, each activates GK2: PPARG, RXRA, RXRB, RXRG [Wang]

Intercellular roles and location: intracellular, transmembrane, transmembrane predicted